forodesine
organism not stated, Comparative Toxicogenomics Database, MeSH C113101

Forodesine results in decreased activity of protein:
- PNP (PMID 15788719)

Interactions in context:
- forodesine inhibits the reaction [[PNP protein co-treated with Dithiothreitol co-treated with Inosine] results in increased reduction of Arsenates] (PMID 12730608)
